An enzyme

Reaction:
- 3-dehydrocarnitine + acetyl-CoA = acetoacetate + betainyl-CoA

Reactions in KEGG:
- 3-Dehydrocarnitine + Acetyl-CoA <=> Acetoacetate + Betaine-CoA (R13359)

Substrates:
- 3-dehydrocarnitine; acetyl-CoA

Products:
- acetoacetate; betainyl-CoA

Name of this enzyme: 3-dehydrocarnitine:acetyl-CoA trimethylamine transferase
EC 2.3.1.317
Class: Transferases > Acyltransferases > Transferring groups other than aminoacyl groups
Systematic name: 3-dehydrocarnitine:acetyl-CoA trimethylamine transferase
Also called: cdhC (gene name); 3-dehydrocarnitine cleavage enzyme

Comment:
- The enzyme, characterized from Pseudomonas aeruginosa and other bacteria, belongs to a class of enzymes known as beta-keto acid cleavage enzymes (BKACE). It participates in an L-carnitine degradation pathway. cf. EC 2.3.1.247, (5S)-5-amino-3-oxohexanoate:acetyl-CoA ethylamine transferase, EC 2.3.1.318, 3-oxoadipate:acetyl-CoA acetyltransferase, and EC 2.3.1.319, 3,5-dioxohexanoate:acetyl-CoA acetone transferase.

Orthologs:
- 3-dehydrocarnitine:acetyl-CoA trimethylamine transferase (cdhC, K27837)

History:
- EC 2.3.1.317 created 2024

References:
- Wargo MJ and Hogan DA. Identification of genes required for Pseudomonas aeruginosa carnitine catabolism. Microbiology 155:2411-9 (2009) PMID:19406895
- Bastard K et al. Revealing the hidden functional diversity of an enzyme family. Nat Chem Biol 10:42-9 (2014) PMID:24240508
